Possible Homo sapiens genes, matched automatically to the figure's text: C1R, C1S, C2, C3, C5
Possible Mus musculus genes, matched automatically to the figure's text: C2, C3, ac

Caption: The complement activation pathways and narsoplimab mechanism of action. Narsoplimab, by blocking MASP-2, inhibits activation of the lectin pathway (LP). Part of the innate immune system, the LP is activated by microorganisms or injured cells. Microorganisms display carbohydrate-based pathogen-associated molecular patterns (PAMPs) and injured host cells display damage-associated molecular patterns (DAMPs) on their surfaces. DAMPs are not displayed on healthy cells but become exposed with cell injury. Lectins, carrying MASP-2, bind to the PAMPs or DAMPs, localizing lectin pathway activation to the vicinity of the cell surface. Activated MASP-2 cleaves complement factor 2 (C2) and C4, initiating a series of enzymatic steps that result in the production of the anaphylatoxins C3a and C5a and formation of C5b-9 (the membrane attack complex), and can also directly cleave C3 through the C4-bypass mechanism. The alternative pathway acts as an amplification loop, further enhancing lectin pathway-mediated complement activation. Unlike C3 or C5 inhibition, MASP-2 inhibition does not interfere with the classical pathway, preserving the adaptive immune response and the antigen-antibody complex-mediated lytic response needed to fight infection.MASP-2 also acts directly on the coagulation cascade and the contact system, cleaving prothrombin to thrombin and forming fibrin clots. Narsoplimab not only inhibits lectin pathway activation but also blocks microvascular injury-associated thrombus formation as well as MASP-2-mediated activation of kallikrein and factor XII.
Paper: Endothelial injury and thrombotic microangiopathy in COVID-19: Treatment with the lectin-pathway inhibitor narsoplimab. Alessandro Rambaldi, et al. Immunobiology. 2020 Nov;225(6):152001-152001. PMC7415163, F1
Pathway figure: Complement activation pathways and narsoplimab mechanism of action
